benz(a)anthracene
Rattus norvegicus, Comparative Toxicogenomics Database, MeSH C030935

Benz(a)anthracene results in increased expression of mRNA:
- Gsta2, Nqo1, UGT1A6 (PMID 7587946)
- Akr1c14, Cyp1b1 (PMID 18205319)
- Cyp17a1 (PMID 23358148)
- Cyp1a1 (PMID 1358564)
- Cyp1a2 (PMID 21384493)

Benz(a)anthracene results in increased activity of protein:
- Gsta2, Nqo1 (PMID 7587946)
- Ahr (PMID 18205319)
- Ar (PMID 10771140)
- Cyp1a1 (PMID 10190573)

Benz(a)anthracene results in increased expression of protein:
- Cyp1a1, Cyp1b1 (PMID 8674863)
- Ccna2 (PMID 17141280)

Benz(a)anthracene binds to protein:
- Ahr (PMID 15071172)

Benz(a)anthracene results in decreased expression of protein:
- Esr1 (PMID 18634860)

Interactions in context:
- AHR affects the reaction [benz(a)anthracene results in increased expression of CCNA2 protein] (PMID 17141280)
- AHR affects the reaction [benz(a)anthracene results in increased expression of CYP1A1 mRNA] (PMID 17141280)
- AHR results in increased susceptibility to benz(a)anthracene (PMID 17141280)
- benz(a)anthracene binds to and results in increased activity of AHR protein (PMID 12850102, 20634293)
- benz(a)anthracene inhibits the reaction [Tetrachlorodibenzodioxin binds to AHR protein] (PMID 3005314, 3024361)
- benz(a)anthracene results in increased activity of [CCNA2 protein binds to CDK2 protein] (PMID 17141280)
- 1-(5-Isoquinolinesulfonyl)-2-Methylpiperazine inhibits the reaction [benz(a)anthracene results in increased expression of CYP1A1 mRNA] (PMID 9013560)
- 1-(5-isoquinolinylsulfonyl)-3-methylpiperazine inhibits the reaction [benz(a)anthracene results in increased activity of CYP1A1 protein] (PMID 7587946)
- [chrysene co-treated with benz(a)anthracene co-treated with benzo(b)fluoranthene] promotes the reaction [Benzo(a)pyrene results in increased expression of CYP1A1 mRNA] (PMID 37189300)
- [chrysene co-treated with benz(a)anthracene] promotes the reaction [Benzo(a)pyrene results in increased expression of CYP1A1 mRNA] (PMID 37189300)
- [chrysene co-treated with Benzo(a)pyrene co-treated with benz(a)anthracene co-treated with benzo(b)fluoranthene] results in increased expression of CYP1A1 mRNA (PMID 37189300)
- [chrysene co-treated with Benzo(a)pyrene co-treated with benz(a)anthracene] results in increased expression of CYP1A1 mRNA (PMID 37189300)
- Dexamethasone promotes the reaction [benz(a)anthracene results in increased activity of CYP1A1 protein] (PMID 7587946)
- Dexamethasone promotes the reaction [benz(a)anthracene results in increased expression of CYP1A1 mRNA] (PMID 2916850, 7587946)
- [Estradiol co-treated with Progesterone co-treated with Hydrocortisone co-treated with PRL protein] inhibits the reaction [benz(a)anthracene results in increased expression of CYP1A1 protein] (PMID 8674863)
- Mifepristone inhibits the reaction [Dexamethasone promotes the reaction [benz(a)anthracene results in increased activity of CYP1A1 protein]] (PMID 7587946)
- NR3C1 protein promotes the reaction [Dexamethasone promotes the reaction [benz(a)anthracene results in increased expression of CYP1A1 mRNA]] (PMID 2916850)
- Staurosporine inhibits the reaction [benz(a)anthracene results in increased activity of CYP1A1 protein] (PMID 7587946)
- [chrysene co-treated with Benzo(a)pyrene co-treated with benz(a)anthracene co-treated with benzo(b)fluoranthene] results in increased expression of CYP1A2 mRNA (PMID 37189300)
- [chrysene co-treated with Benzo(a)pyrene co-treated with benz(a)anthracene] results in increased expression of CYP1A2 mRNA (PMID 37189300)
- CYP1A2 protein affects the susceptibility to benz(a)anthracene (PMID 21384493)
- [benz(a)anthracene co-treated with benzo(b)fluoranthene] promotes the reaction [chrysene promotes the reaction [Benzo(a)pyrene results in increased expression of CYP1B1 mRNA]] (PMID 37189300)
- [chrysene co-treated with benz(a)anthracene co-treated with benzo(b)fluoranthene] promotes the reaction [Benzo(a)pyrene results in increased expression of CYP1B1 mRNA] (PMID 37189300)
- [chrysene co-treated with benz(a)anthracene] promotes the reaction [Benzo(a)pyrene results in increased expression of CYP1B1 mRNA] (PMID 37189300)
- [chrysene co-treated with Benzo(a)pyrene co-treated with benz(a)anthracene co-treated with benzo(b)fluoranthene] results in increased expression of CYP1B1 mRNA (PMID 37189300)
- [chrysene co-treated with Benzo(a)pyrene co-treated with benz(a)anthracene] results in increased expression of CYP1B1 mRNA (PMID 37189300)
- [Estradiol co-treated with Progesterone co-treated with Hydrocortisone co-treated with PRL protein] inhibits the reaction [benz(a)anthracene results in increased expression of CYP1B1 protein] (PMID 8674863)
- Hydrocortisone inhibits the reaction [benz(a)anthracene results in increased expression of CYP1B1 mRNA] (PMID 8674863)
- Hydrocortisone inhibits the reaction [benz(a)anthracene results in increased expression of CYP1B1 protein] (PMID 8674863)
- Progesterone inhibits the reaction [benz(a)anthracene results in increased expression of CYP1B1 protein] (PMID 8674863)
- 1-(5-isoquinolinylsulfonyl)-3-methylpiperazine inhibits the reaction [benz(a)anthracene results in increased activity of GSTA2 protein] (PMID 7587946)
- Dexamethasone promotes the reaction [benz(a)anthracene results in increased activity of GSTA2 protein] (PMID 7587946)
- Dexamethasone promotes the reaction [benz(a)anthracene results in increased expression of GSTA2 mRNA] (PMID 7587946)
- Staurosporine inhibits the reaction [benz(a)anthracene results in increased activity of GSTA2 protein] (PMID 7587946)
- 1-(5-isoquinolinylsulfonyl)-3-methylpiperazine inhibits the reaction [benz(a)anthracene results in increased activity of NQO1 protein] (PMID 7587946)
- Dexamethasone inhibits the reaction [benz(a)anthracene results in increased activity of NQO1 protein] (PMID 7587946)
- Dexamethasone inhibits the reaction [benz(a)anthracene results in increased expression of NQO1 mRNA] (PMID 7587946)
- Mifepristone inhibits the reaction [Dexamethasone inhibits the reaction [benz(a)anthracene results in increased activity of NQO1 protein]] (PMID 7587946)
- Staurosporine inhibits the reaction [benz(a)anthracene results in increased activity of NQO1 protein] (PMID 7587946)
- Dexamethasone promotes the reaction [benz(a)anthracene results in increased expression of UGT1A6 mRNA] (PMID 7587946)
